Relations of Homo sapiens LINC01164 in Comparative Toxicogenomics Database, through Pathway Commons

LINC01164 is affected by 4,4'-sulfonyldiphenol [PMID 31601247]; bisphenol A [PMID 31601247]; cisplatin [PMID 27392435]; doxorubicin [PMID 30031762]; fulvestrant [PMID 31601247].